Organism: Homo sapiens
EC: 2.3.1.225

Reactions
Palmityl-CoA +protein-cysteine = S-palmitoyl protein+ Coenzyme A + protein-cysteine = S-palmitoyl protein (experimental data)

Associated metabolites
Palmityl-CoA; Coenzyme A

Gene Ontology
Cellular component: integral to membrane
Molecular function: metal ion binding; zinc ion binding; transferase activity, transferring acyl groups

Protein: Probable palmitoyltransferase ZDHHC4 (gene ZDHHC4, UniProt Q9NPG8, HMDBP12028, locus 7p22.1); also called Zinc finger DHHC domain-containing protein 4, Zinc finger protein 374, DHHC-4